6 reactions in ModelSEED biochemistry, ordered through shared intermediates.

1. Pyruvate + L-Serine <=> L-Alanine + Hydroxypyruvate
  L-Serine:pyruvate aminotransferase, rxn00422; EC 2.6.1.51; dG'0 1.1 +/- 0.2 kcal/mol (openTECR)
2. Glyoxalate + L-Serine <=> Glycine + Hydroxypyruvate
  L-Serine:glyoxylate aminotransferase, rxn00424; EC 2.6.1.45; dG'0 -0.8 +/- 0.4 kcal/mol (eQuilibrator)
3. NAD + Glycerate <=> NADH + H+ + Hydroxypyruvate
  D-Glycerate:NAD+ 2-oxidoreductase, rxn01011; EC 1.1.1.26, 1.1.1.29, 1.1.1.81; dG'0 7.2 +/- 1.2 kcal/mol (openTECR)
4. NADP + Glycerate <=> NADPH + H+ + Hydroxypyruvate
  D-Glycerate:NADP+ 2-oxidoreductase, rxn01013; EC 1.1.1.79, 1.1.1.81; dG'0 6.4 +/- 1.5 kcal/mol (dGPredictor)
5. H2O + 3-Phosphoglycerate => Phosphate + Glycerate
  D-Glycerate-3-phosphate phosphohydrolase, rxn01099; EC 3.1.3.38; dG'0 -3.5 +/- 0.1 kcal/mol (openTECR)
6. Glycerate + NAD-P-OR-NOP <=> H+ + Hydroxypyruvate + NADH-P-OR-NOP
  D-glycerate:NADP+ 2-oxidoreductase, rxn19919; EC 1.1.1.81

These steps belong to the MetaCyc pathway L-serine biosynthesis II.
Classes: L-serine Biosynthesis; Proteinogenic Amino Acid Biosynthesis; Amino Acid Biosynthesis